Organism: Aspergillus nidulans (strain FGSC A4 / ATCC 38163 / CBS 112.46 / NRRL 194 / M139) (Emericella nidulans)

Member: Deoxyhypusine hydroxylase, gene lia1, UniProt Q5AW32, EC 1.14.99.29
  [eIF5A protein]-deoxyhypusine + AH2 + O2 = [eIF5A protein]-hypusine + A + H2O [RHEA:14101]
  Cofactors: Fe(2+)
  Location: Cytoplasm. Nucleus
  Function: Catalyzes the hydroxylation of the N(6)-(4-aminobutyl)-L-lysine intermediate to form hypusine, an essential post-translational modification only found in mature eIF-5A factor.
  Evidence for the pathway: by sequence model

Pathway: eIF5A hypusination (protein modification) in Aspergillus nidulans (strain FGSC A4 / ATCC 38163 / CBS 112.46 / NRRL 194 / M139) (Emericella nidulans).
